Candidate Homo sapiens genes, from OCR of the figure and alias matching: PTEN, PDK1, PIAS3, STAT3, SOCS1, PDLIM2
Candidate Mus musculus genes, from OCR of the figure and alias matching: Pten, Pdk1, Pias3, Stat3, Socs1, Pdlim2

Caption: miRNAs involved in CAC-associated canonical signaling pathways. In the development of CAC, major signaling pathways involve the upregulation and downregulation of several miRNAs. miRNA upregulation leads to the increased expression of proinflammatory cytokines, morphological changes, and increased epithelial barrier permeability. Feedback contributes to CAC progression by further exacerbating these changes. After activation of the proinflammatory state, these associated changes go back and stimulate miRNAs to create positive feedback mechanisms. The loss of major downregulated miRNAs leads to increased proinflammatory pathway activation, leading to the compounding effects of inflammation on accelerating tumor development. Black arrow: activation. Brown arrow: positive feedback. Created with Biorender.com.
Paper: MicroRNAs in Inflammatory Bowel Disease and Its Complications. Srikruthi S. Krishnachaitanya, et al. Int J Mol Sci. 2022 Aug;23(15):8751. PMC9369281, F2
Pathway figure: MicroRNAs in Inflammatory Bowel Disease and Its Complications
